Organism: Escherichia coli K-12 MG1655
EC: 4.1.2.-
Location: Cytoplasm
General function: Involved in catalytic activity
Specific function: D-fructose 6-phosphate = glycerone + D- glyceraldehyde 3-phosphate

Metabolites:
D-Glyceraldehyde 3-phosphate; Dihydroxyacetone; Fructose 6-phosphate

Gene Ontology:
Function: catalytic activity
Process: carbohydrate metabolic process; metabolic process; primary metabolic process

References:
PMID 9278503, PMID 16738553, PMID 8905232, PMID 11120740

Protein: Fructose-6-phosphate aldolase 1 (fsaA, b0825, UniProt P78055)